Organism: Homo sapiens

Subunits:
Transcription factor E2F1 (E2F1, UniProt Q01094). Transcription activator that binds DNA cooperatively with DP proteins through the E2 recognition site, 5'-TTTC[CG]CGC-3' found in the promoter region of a number of genes whose products are involved in cell cycle regulation or in DNA replication. The DRTF1/E2F complex functions in the control of cell-cycle progression from G1 to S phase. E2F1 binds preferentially RB1 in a cell-cycle dependent manner. It can mediate both cell proliferation and TP53/p53-dependent apoptosis. Blocks adipocyte differentiation by binding to specific promoters repressing CEBPA binding to its target gene promoters (PubMed:20176812). Positively regulates transcription of RRP1B (PubMed:20040599).
GA-binding protein subunit beta-2 (GABPB2, UniProt Q8TAK5). May function as transcription factor capable of interacting with purine rich repeats (GA repeats).
Transcription factor Dp-1 (TFDP1, UniProt Q14186). Can stimulate E2F-dependent transcription. Binds DNA cooperatively with E2F family members through the E2 recognition site, 5'-TTTC[CG]CGC-3', found in the promoter region of a number of genes whose products are involved in cell cycle regulation or in DNA replication. The E2F1:DP complex appears to mediate both cell proliferation and apoptosis. Blocks adipocyte differentiation by repressing CEBPA binding to its target gene promoters (PubMed:20176812).

Enzyme or complex: GABP(gamma)1-E2F1-DP1 complex